Organism: Escherichia coli K-12 MG1655
Source: EcoCyc 27.1

Steps:
1. methylglyoxal + glutathione => (R)-S-lactoylglutathione (EC 4.4.1.5)
   enzyme: lactoylglutathione lyase, encoded by gloA (b1651); cofactors: Ni2+; Km methylglyoxal 40 µM; kcat methylglyoxal 344 /s; evidence: experimental, PMID 1100829, 9628737, 22173092, 23506073, 25670698. Note: The aromatic α-ketoaldehydes are better substrates than methylglyoxal [PMID 1100829].
2. (R)-S-lactoylglutathione + H2O => H+ + glutathione + (R)-lactate (EC 3.1.2.6)
   enzyme: S-lactoylglutathione hydrolase, encoded by yeiG (b2154); Km (R)-S-lactoylglutathione 580 µM; kcat (R)-S-lactoylglutathione 1.02 /s; evidence: experimental, PMID 16567800
   enzyme: hydroxyacylglutathione hydrolase, encoded by gloC (b0927); cofactors: Zn2+; inhibited by Cu2+; Km (R)-S-lactoylglutathione 500 µM; kcat (R)-S-lactoylglutathione 0.9 /s; evidence: experimental, PMID 25670698
   enzyme: hydroxyacylglutathione hydrolase, encoded by gloB (b0212); cofactors: Zn2+; inhibited by Cu2+; Km (R)-S-lactoylglutathione 500 µM, (R)-S-lactoylglutathione 184 µM; kcat (R)-S-lactoylglutathione 15.6 /s; evidence: experimental, PMID 17196158, 22173092, 25670698
3. an ubiquinone + (R)-lactate [in] => an ubiquinol + pyruvate [in] (EC 1.1.5.12; location: inner membrane (sensu Gram-negative Bacteria))
   enzyme: D-lactate dehydrogenase (quinone), encoded by dld (b2133); cofactors: FAD; activated by a phospholipid; inhibited by oxamate (competitive), 2-hydroxy-3-butynoate, oxalate (competitive); evidence: experimental, PMID 3013300, 4582730, 4575624

Genes (5): gloA, yeiG, gloC, gloB, dld

This is the pathway methylglyoxal degradation I

Identifier: PWY-5386
Pathway class: Methylglyoxal Detoxification
Part of: superpathway of methylglyoxal degradation
Linked pathways: methylglyoxal -> methylglyoxal synthase -> L-threonine degradation III (to methylglyoxal); pyruvate -> pyruvate decarboxylation to acetyl CoA I
Evidence: experimental
References: PMID 10597025, 25670698

Summary:
General Background

Methylglyoxal is produced in small amounts during glycolysis (via dihydroxyacetone phosphate), fatty acid metabolism (via acetone) and protein metabolism (via aminoacetone). Methylglyoxal is highly toxic, most likely as a result of its interaction with protein side chains (see [PMID 10597025] for a review). There are several pathways for the detoxification of methylglyoxal, based on different enzymes that are able to convert methylglyoxal to less toxic compounds. These enzymes include glyoxalase enzymes, methylglyoxal reductases, aldose reductases, aldehyde reductases and methylglyoxal dehydrogenases.

About This Pathway

In E. coli, the glutathione-dependent glyoxalase system is probably the most common pathway that catalyzes the conversion of methylglyoxal to a less toxic product. In the pathway shown here, methylglyoxal is converted to (R)-lactate via the intermediate (S)-lactoyl-glutathione by two glyoxylase enzymes. lactoylglutathione lyase (GloA) isomerizes the hemithioacetal that is formed non-enzymatically from methylglyoxal and glutathione to (S)-lactoyl-glutathione. Glyoxalase II enzymes, mainly GloB with a minor contribution from GloC, hydrolyze the thioester to (R)-lactate, regenerating the glutathione in the process [PMID 25670698]. In addition, YeiG can catalyze the hydrolysis of S-lactoylglutathione and may also be involved in the detoxification of endogenous methylglyoxal [PMID 16567800].

This system not only involves the enzymes encoded by the unlinked genes gloA, gloB and gloC, but also their integration with the glutathione adduct-gated KefGB K+ efflux system. Studies of a ΔgloB mutant supported a model that includes activation of KefGB by S-lactoylglutathione resulting in K+ efflux and H+ influx. This lowering of cytoplasmic pH also protects against methylglyoxal damage [PMID 21143325]. 

The fate of (R)-lactate is less well characterized. It can be excreted or further metabolized [PMID 21143325]. In the latter case it may be converted to pyruvate by the action of D-lactate dehydrogenase, a flavoprotein specific to the D-form of lactate [PMID 10944213].

Reviews: [PMID 10597025], and Booth, I.R. (2005) Glycerol and Methylglyoxal Metabolism, Module 3.4.3 in
